Organism: Homo sapiens
Source: PhosphoSitePlus regulatory sites

Modified sites with a known effect (8):
- K87 ubiquitylation: LKCVRILkQFHKDLE | domain Chromo | function: protein degradation | PMID 28059589
- K105 monomethylation: LRRHHRSkTPRHLDP | function: enzymatic activity, inhibited | process: chromatin organization, altered; cell growth, inhibited; transcription, induced | note: facilitated genomic instability | PMID 23509280
- K123 monomethylation: NYLVQKAkQRRALRR | function: enzymatic activity, inhibited | process: chromatin organization, altered; cell growth, inhibited; transcription, induced | note: facilitated genomic instability | PMID 23509280
- K266 acetylation: RTLEKIRkNSFVMEY | domain SET | function: enzymatic activity, inhibited | process: transcription, inhibited | PMID 18004385
- Y297 phosphorylation: YDRQGATyLFDLDYV | domain SET | function: methylation; enzymatic activity, induced | process: signaling pathway regulation | note: NRG-1/ErbB4 signaling | PMID 30833073
- Y303 phosphorylation: TYLFDLDyVEDVYTV | domain SET | function: methylation; enzymatic activity, induced | process: signaling pathway regulation | note: NRG-1/ErbB4 signaling | PMID 30833073
- Y308 phosphorylation: LDYVEDVyTVDAAYY | domain SET | function: methylation; enzymatic activity, induced | process: signaling pathway regulation | note: NRG-1/ErbB4 signaling | PMID 30833073
- S391 phosphorylation: GLAGLPGsPKKRVRI | function: molecular association, regulation | process: cell cycle regulation | other binding: DNA (disrupted) | note: disassociation of SUV39H, leading to H3K9m3 reduction, and heterochromatin replication during cell cycle progression | PMID 24728993

Protein: SUV39H1 (SUV39H1 histone lysine methyltransferase)
Protein type: Amino Acid Metabolism - lysine degradation; EC 2.1.1.43; METHYLTRANSFERASE; Methyltransferase; Methyltransferase, protein lysine
UniProt: O43463
